STOX2 (storkhead box 2)
Signalling relations curated in SPIKE. Organism: Homo sapiens.

- Upstream: CREB1 activates (+) STOX2 by transcription regulation. CREB1 TF target genes [Sherman 2010, PMID 20864035]